Curated chemical-gene interactions, Comparative Toxicogenomics Database
Organism: Mus musculus

Interactions in context:
- the compound binds to and results in increased activity of AHR protein (PMID 11790108)

Compound: 1,5-diaminonaphthalene (MeSH C510889)
